Caption: Extracellular vesicles from mesenchymal stem cells (MSC-EVs) modulate liver regeneration by regulating pathways involved in liver fibrosis development. EVs’ content is rich in proteins, lipids, mRNA and microRNA. MSC-EVs may act in two distinct ways: Green—Inhibition of: TGF-β1/Smad signaling pathway, Wnt/β-catenin pathway, hepatic stellate cells (HSCs) activation, hepatocyte apoptosis, inflammatory factors secretion, collagen deposition; Red—Activation of: autophagy and hepatocyte proliferation. Figure created with BioRender.com on 17 November 2021.
Paper: Regenerative Potential of Mesenchymal Stem Cells’ (MSCs) Secretome for Liver Fibrosis Therapies. Simona-Rebeca Nazarie (Ignat), et al. Int J Mol Sci. 2021 Dec;22(24):13292. PMC8705326, F2
Pathway figure: Regenerative Potential of Mesenchymal Stem Cells’ (MSCs) Secretome for Liver Fibrosis Therapies
